Candidate Homo sapiens genes, from OCR of the figure and alias matching: PIK3CB, PIK3R3, MAPK3, PIK3CD, PIK3R5, PIK3CA, PIK3CG, PIK3R6, EGFR, MAPK1, PIK3R4, ERBB2

Caption: A, in hormone-dependent ER+ breast cancer cells, estrogen (E2) activates ER-mediated transcription (genomic pathway) and nongenomic ER-mediated signaling. Under these conditions, the crosstalk from growth factor receptor signaling (i.e., HER2/EGFR) to ER-mediated transcription is not prominent, hence lapatinib does not exert a growth inhibitory effect. B, upon acquisition of tamoxifen resistance or adaptation to hormone deprivation, HER2 and/or EGFR signaling to PI3K and ERK becomes amplified. These pathways, in turn, enhance ER-mediated transcription by post-translationally modifying the ER and its co-activators and co-repressors. In some cases (not illustrated here) amplification of these oncogenic signals results in ER downregulation and promotes hormone independence. In the study of Leary et al. discussed herein both MCF-7 cells that adapted to hormone deprivation, the equivalent to treatment with an aromatase inhibitor, and those that became resistant to tamoxifen were sensitive to lapatinib as long as estrogen was absent or tamoxifen was given concomitantly. In contrast, lapatinib was inactive against the hormone-dependent parental cells prior to selection. If we accept the MCF-7 model as one that is representative of the majority of ER+ hormone-dependent breast cancers, we would have to assume that lapatinib is only worth adding at the time of escape from primary endocrine therapy (as in B) and not early (as in A).
Paper: Does Lapatinib Work against HER2-negative Breast Cancers?. Ingrid A. Mayer, et al. Clin Cancer Res. ;16(5):1355-1357. PMC3448974, Fig. 1
Pathway figure: A, in hormone-dependent ER+ breast cancer cells, estrogen (E2) activates ER-mediated transcription (genomic pathway) and nongenomic ER-mediated signaling
